MNXR145021: 1,4-alpha-glucan branching enzyme (glycogen -> bglycogen)

Reaction: Glycogen = Branching glycogen
Mass and charge balanced.
Compounds:
- Glycogen (MNXM738130; biggM:glycogen), C24H42O21, charge 0, SMILES OCC1OC(OC2C(CO)OC(OC3C(CO)OC(OC4C(CO)OC(O)C(O)C4O)C(O)C3O)C(O)C2O)C(O)C(O)C1O
- Branching glycogen (MNXM8348; biggM:bglycogen), C24H42O21, charge 0, SMILES OCC1OC(OCC2OC(OC3C(CO)OC(O)C(O)C3O)C(O)C(O)C2OC2OC(CO)C(O)C(O)C2O)C(O)C(O)C1O
EC numbers: 2.4.1.18 (1,4-alpha-glucan branching enzyme)

The same reaction in each source database:
- BiGG GLBRAN2 (1,4-alpha-glucan branching enzyme (glycogen -> bglycogen)): Branching glycogen = Glycogen C6H10O5
- BiGG GLDBRAN2 (Glycogen debranching enzyme (bglycogen -> glycogen)): Glycogen C6H10O5 = Branching glycogen
